Pentose phosphate pathway in an organism that the file does not name
Subsystem of OptFlux repository model iCyc792, a genome-scale metabolic model of an organism that the file does not name. It holds 17 reactions and 19 genes.
The model file names no subsystems; reactions are grouped by the subsystem or pathway that their identifiers have in BiGG, VMH, KEGG or MetaCyc, so a group may be only a fragment of its pathway.

1. ATP:D-ribose 5-phosphotransferase, EC 2.7.1.15
   ATP + D-Ribose => H+ + ADP + ribose-5-phosphate  (cytosol)
   Genes: PCC7424_3869

2. ATP:D-ribose-5-phosphate pyrophosphotransferase, EC 2.7.6.1
   ATP + ribose-5-phosphate <=> H+ + AMP + PRPP  (cytosol)
   Genes: PCC7424_4690

3. D-Ribose-5-phosphate ketol-isomerase, EC 5.3.1.6
   ribose-5-phosphate <=> D-Ribulose5-phosphate  (cytosol)
   Genes: PCC7424_1014

4. 6-Phospho-D-gluconate:NADP+ 2-oxidoreductase (decarboxylating), EC 1.1.1.44
   NADP + 6-Phospho-D-gluconate <=> CO2 + NADPH + D-Ribulose5-phosphate  (cytosol)
   Genes: PCC7424_3297

5. D-Ribulose-5-phosphate 3-epimerase, EC 5.1.3.1
   D-Ribulose5-phosphate <=> D-Xylulose5-phosphate  (cytosol)
   Genes: PCC7424_5270

6. D-Xylulose 5-phosphate D-glyceraldehyde-3-phosphate-lyase, EC 4.1.2.9
   H+ + Phosphate + D-Xylulose5-phosphate => H2O + Acetylphosphate + Glyceraldehyde3-phosphate  (cytosol)
   Genes: PCC7424_3248 or PCC7424_3782

7. Sedoheptulose-7-phosphate:D-glyceraldehyde-3-phosphate, EC 2.2.1.1
   Sedoheptulose7-phosphate + Glyceraldehyde3-phosphate <=> ribose-5-phosphate + D-Xylulose5-phosphate  (cytosol)
   Genes: PCC7424_4065 or PCC7424_4061

8. Sedoheptulose-7-phosphate:D-glyceraldehyde-3-phosphate, EC 2.2.1.2
   Sedoheptulose7-phosphate + Glyceraldehyde3-phosphate <=> D-fructose-6-phosphate + D-Erythrose4-phosphate  (cytosol)
   Genes: PCC7424_4445 or PCC7424_1497 or PCC7424_1424

9. 6-Phospho-D-glucono-1,5-lactone lactonohydrolase, EC 3.1.1.31
   H2O + 6-phospho-D-glucono-1-5-lactone => H+ + 6-Phospho-D-gluconate  (cytosol)
   Genes: PCC7424_5038

10. Deoxyribokinase, EC 2.7.1.15
   ATP + Thyminose => ADP + deoxyribose-5-phosphate  (cytosol)
   Genes: PCC7424_3869

11. 2-Deoxy-D-ribose-5-phosphate acetaldehyde-lyase, EC 4.1.2.4
   deoxyribose-5-phosphate => Acetaldehyde + Glyceraldehyde3-phosphate  (cytosol)
   Genes: PCC7424_2833

12. 2-dehydro-3-deoxy-D-gluconate-6-phosphate, EC 4.1.2.14
   2-Keto-3-deoxy-6-phosphogluconate => Pyruvate + Glyceraldehyde3-phosphate  (cytosol)
   Genes: PCC7424_1658

13. glycerate kinase, EC 2.7.1.31
   ATP + Glycerate => ADP + 2-Phospho-D-glycerate  (cytosol)
   Genes: PCC7424_0354

14. beta-D-Glucose:NADP+ 1-oxoreductase, EC 1.1.1.47
   NADP + beta-D-Glucose => H+ + NADPH + Gluconolactone  (cytosol)
   Genes: PCC7424_3932

15. D-Glucono-1,5-lactone lactonohydrolase, EC 3.1.1.17
   H2O + Gluconolactone => H+ + GLCN  (cytosol)
   Genes: PCC7424_0063

16. ATP:D-Gluconate 6-phosphotransferase, EC 2.7.1.12
   ATP + GLCN => ADP + 6-Phospho-D-gluconate  (cytosol)
   Genes: PCC7424_4889

17. beta-D-Glucose:NAD+ 1-oxoreductase, EC 1.1.1.47
   NAD + beta-D-Glucose => NADH + H+ + Gluconolactone  (cytosol)
   Genes: PCC7424_3932

Genes: PCC7424_4690, PCC7424_3869, PCC7424_1014, PCC7424_2833, PCC7424_3297, PCC7424_5270, PCC7424_3248, PCC7424_3782, PCC7424_4065, PCC7424_4061, PCC7424_4889, PCC7424_4445, PCC7424_1497, PCC7424_1424, PCC7424_5038, PCC7424_1658, PCC7424_0063, PCC7424_0354, PCC7424_3932